Pathway: fatty acid biosynthesis
Organism: Stenotrophomonas maltophilia (strain K279a)

Class: Lipid metabolism

Member: 3-hydroxydecanoyl-[acyl-carrier-protein] dehydratase, gene fabA (Smlt0577), UniProt B2FLR1, EC 4.2.1.59, 5.3.3.14
  a (3R)-hydroxyacyl-[ACP] = a (2E)-enoyl-[ACP] + H2O [RHEA:13097]
  (3R)-hydroxydecanoyl-[ACP] = (2E)-decenoyl-[ACP] + H2O [RHEA:41860]
  (2E)-decenoyl-[ACP] = (3Z)-decenoyl-[ACP] [RHEA:23568]
  Location: Cytoplasm
  Function: Necessary for the introduction of cis unsaturation into fatty acids. Catalyzes the dehydration of (3R)-3-hydroxydecanoyl-ACP to E-(2)-decenoyl-ACP and then its isomerization to Z-(3)-decenoyl-ACP. Can catalyze the dehydratase reaction for beta-hydroxyacyl-ACPs with saturated chain lengths up to 16:0, being most active on intermediate chain length.
  Evidence for the pathway: by sequence model
